Curated chemical-gene interactions, Comparative Toxicogenomics Database
Organism: Canis lupus familiaris

Interactions in context:
- the compound inhibits the reaction [Sodium Chloride results in increased expression of CLDN4 protein] (PMID 23816505)
- the compound inhibits the reaction [TNF protein results in increased abundance of Reactive Oxygen Species] (PMID 14973143)

Compound: manganese(III)-tetrakis(4-benzoic acid)porphyrin (MeSH C097284)
